MNXR181527: alcohol dehydrogenase [NAD(P)+]

Reaction: NADH + decanal = (4S)-(+)-ipsdienol + NAD(+)
Not balanced or not checked.
Compounds:
- NADH (MNXM10; chebi:57945), C21H27N7O14P2, charge -2, SMILES NC(=O)C1=CN([C@@H]2O[C@H](COP(=O)([O-])OP(=O)([O-])OC[C@H]3O[C@@H](N4C=NC5=C4N=CN=C5N)[C@H](O)[C@@H]3O)[C@@H](O)[C@H]2O)C=CC1
- decanal (MNXM7260; chebi:31457), C10H20O, charge 0, SMILES CCCCCCCCCC=O
- (4S)-(+)-ipsdienol (MNXM30303; metacycM:CPD-8834), C10H16O, charge 0, SMILES C=CC(=C)C[C@H](O)C=C(C)C
- NAD(+) (MNXM8; chebi:57540), C21H26N7O14P2, charge -1, SMILES NC(=O)C1=CC=C[N+]([C@@H]2O[C@H](COP(=O)([O-])OP(=O)([O-])OC[C@H]3O[C@@H](N4C=NC5=C4N=CN=C5N)[C@H](O)[C@@H]3O)[C@@H](O)[C@H]2O)=C1
EC numbers: 1.1.1.71 (alcohol dehydrogenase [NAD(P)(+)])

The same reaction in each source database:
- ModelSEED rxn36201 (alcohol dehydrogenase [NAD(P)+]; ALCOHOL-DEHYDROGENASE-NADP+-RXN.c.metaexp.CPD-8490_CPD-8834_NAD_NADH; alcohol dehydrogenase [NAD(P)]; alcohol:NAD(P)+ oxidoreductase; aldehyde reductase (NADPH/NADH); retinal reductase): NAD + 5 H+ + (-)-ipsdienol = NADH + Decanal
